AFG3L2: pathway-derived functional interactions
Reactome functional interaction network. Organism: Homo sapiens.

AFG3L2 acts on [catalysis, same complex, shared input] SMDT1.
AFG3L2 is acted on by [catalysis] PMPCA, PMPCB.
AFG3L2 is functionally linked, without direction, to [same complex, shared input] ATP5F1A, COX5A, MRPL32, MT-ATP6, MT-CO1, STAR.
AFG3L2 is functionally linked, without direction, to [same complex] MAIP1, PHB1, PHB2, SPG7.